MNXR178433: RXN0-4761.c

Reaction: D-mannitol + PD00369 = MONOMER0-2461
Not balanced or not checked.
Compounds:
- D-mannitol (MNXM1104590; chebi:16899), C6H14O6, charge 0, SMILES OC[C@@H](O)[C@@H](O)[C@H](O)[C@H](O)CO
- PD00369 (MNXM588832; seedM:cpd29460)
- MONOMER0-2461 (MNXM570873; seedM:cpd29377)

The same reaction in each source database:
- ModelSEED rxn28663 (RXN0-4761.c): D-Mannitol + PD00369 = MONOMER0-2461
